Class: enzyme

Members:
RAB27A, member RAS oncogene family: RAB27A (RAB27A, member RAS oncogene family)
RAB32, member RAS oncogene family: RAB32 (RAB32, member RAS oncogene family)

Target family: RAB subfamily